Integrated Analysis of Genome-wide Copy Number Alterations and Gene Expression in MSS, CIMP-negative Colon Cancer
Integrated Analysis of Genome-wide Copy Number Alterations and Gene Expression in MSS, CIMP-negative Colon Cancer. Lenora WM Loo, et al. Genes Chromosomes Cancer. ;52(5):450-466. PMC4019504, Figure 5

Wnt/β-catenin pathway genes that were significantly differentially expressed in the colon tumor tissue samples are indicated by red or green shading (red for up-regulated and green for down-regulated). The fold-change expression levels in tumor versus adjacent normal tissue are represented by the intensity of shading. Recurrent copy number gain was detected in genomic regions containing the WNT2 (7q31) and MYC (8q24) genes, corresponding to increased expression of the WNT2 and MYC gene.

Text mining of the figure suggests these Homo sapiens genes: WIF1, SRC, CTNNB1, TAB1, MDM2, NLK, APP, CD44, TCF4, SFRP1, DKK1
